Med9 (MGI:MGI:2183151)
Organism: Mus musculus
Type: Gene Ontology causal activity model

Annotated activities:
- Med9 has protein binding; input Med4 [PMID 14638676]
Other statements:
- Med9 (part of mediator complex) [PMID 14638676]